Relations of Homo sapiens HNRNPL in Comparative Toxicogenomics Database, through Pathway Commons
Pathway Commons computed the links between genes from records about chemicals. Many just mean that two genes share a chemical or a treatment in the cited papers.

HNRNPL changes the state of IL6 [PMID 35258167]; TNF [PMID 35258167].
HNRNPL controls expression of SEPTIN4 [PMID 35258167]; WWP2 [PMID 35258167].
HNRNPL has its expression controlled by INS [PMID 28628672]; LINC01588 [PMID 35258167]; NOG [PMID 27188386]; TP53 [PMID 15016801].
HNRNPL has its state changed by ATOX1 [PMID 15359738, 32278528]; ATP7A [PMID 11350187, 14985339, 15359738, 15467011, 15923132, 21336677 and 5 more]; ATP7B [PMID 15359738, 16549536, 24368744, 24522273, 32278528]; CLDN3 [PMID 15359738, 23053666]; CLDN4 [PMID 15359738, 23053666]; MTHFR [PMID 15359738, 24583748]; OGA; SCO1 [PMID 15359738, 21563821]; SCO2 [PMID 15359738, 21563821, 23345593]; SELENBP1 [PMID 15359738, 23720494]; SLC31A1 [PMID 15359738, 25594011, 32278528]; SLC31A2 [PMID 15359738, 24522273]; SMIM1 [PMID 15359738, 23720494].
HNRNPL is affected by 3',5'-cyclic UMP; 3-isobutyl-1-methyl-7H-xanthine [PMID 28628672]; 4,4'-sulfonyldiphenol [PMID 34186270]; 5-fluorouracil; Aflatoxin B2 alpha [PMID 30157460]; Arsenic Trioxide [PMID 25419056]; Copper; FR900359 [PMID 37730182]; Lactic Acid [PMID 30851411]; acrolein [PMID 32699268]; alpha-pinene [PMID 32699268]; atrazine [PMID 22378314]; benzo[a]pyrene [PMID 20097212, 27901495]; benzo[a]pyrene diol epoxide I [PMID 20018196]; bisphenol A [PMID 29275510, 33296240, 33376534, 34186270]; bisphenol F [PMID 28628672]; caffeine [PMID 35688186]; carbamazepine [PMID 25979313]; cisplatin [PMID 21858171]; copper(II) oxide [PMID 25470785]; coumarin [PMID 35688186]; dexamethasone [PMID 28628672]; diazinon [PMID 22964155]; dioxygen [PMID 35258167]; dorsomorphin [PMID 27188386].
HNRNPL is affected by doxorubicin [PMID 29803840]; enzyme inhibitor [PMID 23301498]; indometacin [PMID 28628672]; ivermectin [PMID 32959892]; ozone [PMID 32699268]; p-chloromercuribenzoic acid [PMID 27188386]; piroxicam [PMID 21858171]; quinoline [PMID 18645022]; ribonucleotide; sunitinib [PMID 31533062]; trichostatin A [PMID 28542535]; valproic acid [PMID 23179753, 29154799]; volatile organic compound [PMID 32699268].